EC 5.1.3.3, aldose 1-epimerase (SABIO-RK enzyme)
Other names: aldose 1-epimerase; mutarotase; aldose mutarotase; galactose mutarotase; galactose 1-epimerase; D-galactose 1-epimerase
Class: Isomerases > Racemases and epimerases > Acting on carbohydrates and derivatives

Reactions measured:
- alpha-D-Glucose <-> beta-D-Glucose
- alpha-D-Galactose <-> beta-D-Galactose
- beta-L-Arabinose <-> alpha-L-Arabinose
- alpha-D-Xylose <-> beta-D-Xylose
- alpha-D-Fucose <-> beta-D-Fucose
- alpha-D-Quinovopyranose <-> beta-D-Quinovose